Supt20 (MGI:MGI:1929651)
GO-CAM causal activity model. Organism: Mus musculus.

Annotated activities:
- Supt20 acts causally upstream of or within positive regulation of gluconeogenesis (occurs in liver; input G6pc1) [PMID 24051374]
- Supt20 acts causally upstream of or within positive regulation of transcription by RNA polymerase II (occurs in liver; input G6pc1) [PMID 24051374]